Compound: 4-Chloro-meta-phenylenediamine
KEGG compound C19365
Also called: 4-Chloro-1,3-benzenediamine

[Properties]
* Formula: C6H7ClN2
* Exact mass: 142.0298
* Mol weight: 142.5862

[Cross-references]
* CAS: 5131-60-2
* PubChem: 124490037
* ChEBI: 82421
